Text mining of the figure suggests these Homo sapiens genes: CASP12, DSG1, CASP1, CASP14, CASP6, CASP7, RAD21, CASP5, CASP4, STAT1, CASP3, PAWR, CASP10, PHIP, CASP8, RPL36, CASP9, CASP2

Caption: Ingenuity pathway analysis and expression profiles of genes involved in apoptosis that were uniquely up regulated in ER+ cells in response to EPA. Cells were incubated with EPA for 6 and 24 hrs. RNA samples were isolated and hybridized on the cDNA microarray slides as detailed in materials and methods. Images were analyzed using GenePix 6.0 and data were analyzed using GeneSpring 10.1
Paper: Estrogen receptor-dependent genomic expression profiles in breast cancer cells in response to fatty acids. Faizeh Alquobaili, et al. J Carcinog. 2009;8:17. PMC2844056, Figure 2
Pathway figure: Ingenuity pathway analysis and expression profiles of genes involved in apoptosis that were uniquely up regulated in ER+ cells in response to EPA
